POLY-GLUCOSYLATED-GLYCOGENINS (cpd27800) in ModelSEED biochemistry

formula C21H29NO12R3, charge 1; SMILES *[NH2+][C@@H](Cc1ccc(O[C@H]2O[C@H](CO)[C@@H](O[C@H]3O[C@H](CO)[C@@H](O*)[C@H](O)[C@H]3O)[C@H](O)[C@H]2O)cc1)C(*)=O

Synonyms: (1,4-alpha-D-glucosyl)(n) glycogenin; (1,4-alpha-D-glucosyl)(n+1) glycogenin; (1,4-alpha-D-glucosyl)(n-1) glycogenin; a glucosylated glycogenin

MetaCyc POLY-GLUCOSYLATED-GLYCOGENINS

Formed in:
- UDP-glucose + POLY-GLUCOSYLATED-GLYCOGENINS <=> UDP + POLY-GLUCOSYLATED-GLYCOGENINS (rxn60805)
Consumed in:
- POLY-GLUCOSYLATED-GLYCOGENINS <=> Glycogens (rxn24365, EC 2.4.1.18)
- POLY-GLUCOSYLATED-GLYCOGENINS <=> 6-alpha-D--1-4-alpha-D-Glucano--Glucan (rxn28348, EC 2.4.1.18)